Organism: Homo sapiens

Components:
AR (Androgen receptor, UniProt P10275)
EFCAB6 (EF-hand calcium-binding domain-containing protein 6, UniProt Q5THR3)
PARK7 (Parkinson disease protein 7, UniProt Q99497)

Disease: Prostate cancer [MONDO:0008315]: A primary or metastatic malignant tumor involving the prostate gland. The vast majority are carcinomas.
Evidence: biological system reconstruction evidence based on inference from background scientific knowledge used in manual assertion (ECO:0005547)
References: PMID 12612053, PMID 35563738, PMID 32357493

Complex: AR-EFCAB6-PARK7 androgen regulating complex
Complex Portal accession: CPX-26705
Also called: DJ-1-EFCAB6-DHTR complex; DJ1-DJBP-AR complex; Androgen regulating complex; Dihydrotestosterone regulating complex

Dihydrotestosterone regulating complex. EFCAB6 directly interacts with both PARK7 and the androgen receptor (AR) in a testosterone-dependent manner, facilitating the formation of a ternary complex in cells. In prostate cells, AR activity can be repressed by EFCAB6, which acts as a regulatory partner. PARK7 modulates AR activity in a hormone-dependent manner by binding to EFCAB6, and forming a complex that relieves this repression, thereby enhancing AR transactivation. Physiologically, this interaction allows cells to fine-tune AR signalling in response to hormonal cues, balancing gene expression programs involved in growth, differentiation, and cellular homeostasis.

Properties: Upon AR binding to EFCAB6 's C-terminal region, EFCAB6 strongly represses AR's transcriptional activity by recruiting the HDAC1/SIN3A corepressor complex (CPX-3321). PARK7 counteracts this repression by disrupting the interaction between EFCAB6 and HDAC, thereby restoring AR activity.

Gene Ontology: nucleus (GO:0005634); androgen receptor signaling pathway (GO:0030521); response to testosterone (GO:0033574)